N(2)-methylguanosine(10) in tRNA + S-adenosyl-L-methionine = N(2)-dimethylguanosine(10) in tRNA + S-adenosyl-L-homocysteine + H(+)
Rhea reaction RHEA:43132

Participants:
- N(2)-methylguanosine(10) in tRNA: GENERIC:10357; reactive part N(2)-methylguanosine 5'-monophosphate residue (CHEBI:74481, position 10)
- S-adenosyl-L-methionine [S-adenosyl-L-methionine zwitterion]: CHEBI:59789; formula C15H23N6O5S, charge 1; SMILES C[S+](CC[C@H]([NH3+])C(=O)[O-])C[C@H]1O[C@@H](n2cnc3c(N)ncnc32)[C@H](O)[C@@H]1O
- N(2)-dimethylguanosine(10) in tRNA: GENERIC:10358; reactive part N(2)-dimethylguanosine 5'-phosphate residue (CHEBI:74513, position 10)
- S-adenosyl-L-homocysteine [S-adenosyl-L-homocysteine zwitterion]: CHEBI:57856; formula C14H20N6O5S, charge 0; SMILES Nc1ncnc2c1ncn2[C@@H]1O[C@H](CSCC[C@H]([NH3+])C(=O)[O-])[C@@H](O)[C@H]1O
- H(+) [hydron]: CHEBI:15378; formula H, charge 1; SMILES [H+]
Reaction SMILES (left to right): *O[C@H]1[C@@H](O)[C@H](N2C=NC3=C2N=C(NC)NC3=O)O[C@@H]1COP(*)(=O)[O-].C[S+](CC[C@H]([NH3+])C(=O)[O-])C[C@H]1O[C@@H](N2C=NC3=C2N=CN=C3N)[C@H](O)[C@@H]1O>>*O[C@H]1[C@@H](O)[C@H](N2C=NC3=C2N=C(N(C)C)NC3=O)O[C@@H]1COP(*)(=O)[O-].NC1=NC=NC2=C1N=CN2[C@@H]1O[C@H](CSCC[C@H]([NH3+])C(=O)[O-])[C@@H](O)[C@H]1O.[H+]
Status: approved, chemically balanced.
Cross-references: MetaCyc RXN-12372
Comment: RHEA:43132 part of RHEA:43124

Literature: PMID:15899842, PMID:15210688
